# ITGA6-ITGB4-FYN complex

Organism: Homo sapiens
Source: CORUM
Cell line: skin
Purification: coimmunoprecipitation
Reference: PMID 11684709

EGF-R with ITGA6-ITGB4 and, through the tyrosine kinase Fyn, induces phosphorylation of the beta4 tail (ITGB4) and disruption of hemidesmosomes.

Subunits (3):
- FYN (FYN proto-oncogene, Src family tyrosine kinase): Tyrosine-protein kinase Fyn
- ITGA6 (integrin subunit alpha 6): Integrin alpha-6
- ITGB4 (integrin subunit beta 4): Integrin beta-4

Synonyms: integrin complex
Functions: protein binding; cellular component disassembly involved in execution phase of apoptosis
